decaprenylphosphoryl-beta-D-arabinofuranose (cpd15942) in ModelSEED biochemistry

formula C55H90O8P, charge -1, mass 909.0; SMILES CC(C)=CCC/C(C)=C/CC/C(C)=C\CC/C(C)=C\CC/C(C)=C\CC/C(C)=C\CC/C(C)=C\CC/C(C)=C\CC/C(C)=C\CC/C(C)=C\COP(=O)([O-])O[C@@H]1O[C@H](CO)[C@@H](O)[C@@H]1O; InChIKey YRIPSPRNAZBQAG-VFEJOPGXSA-M

Synonyms: 1-O-({[(2Z,6Z,10Z,14Z,18Z,22Z,26Z,30Z,34E)-3,7,11,15,19,23,27,31,35,39-decamethyltetraconta-2,6,10,14,18,22,26,30,34,38-decaen-1-yl]oxy}phosphinato)-beta-D-arabinofuranose; decaprenyl-phosphoryl arabinose; decaprenyl-phosphoryl-beta-D-arabinofuranose; trans,octa-cis-decaprenylphospho-beta-D-arabinofuranose; trans,octacis-Decaprenylphospho-beta-D-arabinofuranose; trans,octacis-decaprenylphospho-beta-D-arabinofuranose; trans,polycis-decaprenylphospho-beta-D-arabinofuranose(1-)

KEGG C20370; MetaCyc CPD-12042, CPD-14550; ChEBI 65066; BiGG decda_tb

Formed in:
- H2O + decaprenylphosphoryl-beta-D-5-phosphoarabinofuranose <=> Phosphate + H+ + decaprenylphosphoryl-beta-D-arabinofuranose (rxn10681)
- decaprenylphosphoryl-beta-D-5-ribose <=> decaprenylphosphoryl-beta-D-arabinofuranose (rxn10787)
- H+ + DPX + NADH-P-OR-NOP <=> decaprenylphosphoryl-beta-D-arabinofuranose + NAD-P-OR-NOP (rxn21384)
- 3 Decaprenol phosphate + (Araf)64(Galf)30-Rha-GlcNAc-P-P-C50 => 3 decaprenylphosphoryl-beta-D-arabinofuranose + mycobacterial arabinogalactan containing linear arabinofuran (rxn21394, EC 2.4.2.47)
- 6 Decaprenol phosphate + (Araf)70(Galf)30-Rha-GlcNAc-P-P-C50 => 6 decaprenylphosphoryl-beta-D-arabinofuranose + mycobacterial arabinogalactan containing extended alpha(1->3) arabinofuran linkages (rxn21396)
- NADPH + H+ + DPX <=> NADP + decaprenylphosphoryl-beta-D-arabinofuranose (rxn37039)
- NADH + H+ + DPX <=> NAD + decaprenylphosphoryl-beta-D-arabinofuranose (rxn37040, EC 1.1.1.333)
- 6 H+ + 6 Decaprenol phosphate + (Araf)64(Galf)30-Rha-GlcNAc-P-P-C50 => 6 decaprenylphosphoryl-beta-D-arabinofuranose + mycobacterial arabinogalactan containing linear arabinofuran (rxn59074)
Consumed in:
- D-Arabinose + 3 decaprenylphosphoryl-beta-D-arabinofuranose <=> 3 (E,E,E,E,E,E,E,Z,Z) decaprenyl phosphate + tetra-arabinofuranoside (rxn10664)
- D-Arabinose + 5 decaprenylphosphoryl-beta-D-arabinofuranose <=> 5 (E,E,E,E,E,E,E,Z,Z) decaprenyl phosphate + hexa arabinofuranoside (rxn10666)
- decaprenylphosphoryl-beta-D-arabinofuranose + galactofuranosyl(30)-rhamanosyl-N-acetylglucosamyl-undecaprenyl diphosphate (M tb) <=> arabinofuranose-galactofuranosyl(30)-rhamanosyl-N-acetylglucosamyl-undecaprenyl diphosphate (M tb) + (E,E,E,E,E,E,E,Z,Z) decaprenyl phosphate (rxn10690)
- 51 decaprenylphosphoryl-beta-D-arabinofuranose + (Araf)3(Galf)30-Rha-GlcNAc-P-P-C50 <=> 51 H+ + 51 Decaprenol phosphate + mycobacterial arabinogalactan containing linear arabinofuran (rxn21387)
- 3 decaprenylphosphoryl-beta-D-arabinofuranose + (Galf)30-Rha-GlcNAc-P-P-C50 => 6 H+ + 3 Decaprenol phosphate + (Araf)3(Galf)30-Rha-GlcNAc-P-P-C50 (rxn21393)
- 31 decaprenylphosphoryl-beta-D-arabinofuranose + (Araf)64(Galf)30-Rha-GlcNAc-P-P-C50 <=> 31 Decaprenol phosphate + mycobacterial arabinogalactan containing extended alpha(1->3) arabinofuran linkages (rxn21397)
- 3 decaprenylphosphoryl-beta-D-arabinofuranose + Acceptor + (Galf)30-Rha-GlcNAc-P-P-C50 <=> 4 H+ + 3 Decaprenol phosphate + (Araf)3(Galf)30-Rha-GlcNAc-P-P-C50 + Donor-H2 (rxn48553, EC 2.4.2.46)
- 12 decaprenylphosphoryl-beta-D-arabinofuranose + (Araf)64(Galf)30-Rha-GlcNAc-P-P-C50 => 12 H+ + 12 Decaprenol phosphate + mycobacterial arabinogalactan containing extended alpha(1->3) arabinofuran linkages (rxn57157)
- 27 decaprenylphosphoryl-beta-D-arabinofuranose + (Araf)3(Galf)30-Rha-GlcNAc-P-P-C50 => 27 H+ + 27 Decaprenol phosphate + mycobacterial arabinogalactan containing linear arabinofuran (rxn58314)
- 12 decaprenylphosphoryl-beta-D-arabinofuranose + (Araf)51(Galf)30-Rha-GlcNAc-P-P-C50 <=> 12 H+ + 12 Decaprenol phosphate + (Araf)70(Galf)30-Rha-GlcNAc-P-P-C50 (rxn60105)
- 3 decaprenylphosphoryl-beta-D-arabinofuranose + mycobacterial arabinogalactan containing extended alpha(1->3) arabinofuran linkages <=> 3 H+ + 3 Decaprenol phosphate + (Araf)51(Galf)30-Rha-GlcNAc-P-P-C50 (rxn60208)